MNXR153065: Beta-1,3-galactosyltransferase 4

Reaction: UDP (MNXM1102128) + a ganglioside GT1c (d18:1(4E)) (MNXM9302) = UDP-alpha-D-galactose (MNXM1104754) + GT2 (MNXM163402)
Not balanced or not checked.
EC numbers: 2.4.1.62 (ganglioside galactosyltransferase)

The same reaction in each source database:
- BiGG B3GALT44g_cho (Beta-1,3-galactosyltransferase 4): H+ + UDP C9H11N2O12P2 + GT1c = UDPgalactose + GT2
- ModelSEED rxn39552: UDP-galactose + GT2 = UDP + GT1c
